RHEA:29543: dolichyl-P-Glc:Glc2Man9GlcNAc2-PP-dolichol alpha-1,2-glucosyltransferase

Enzyme classification: EC 2.4.1.256, dolichyl-P-Glc:Glc2Man9GlcNAc2-PP-dolichol alpha-1,2-glucosyltransferase
Equation: an alpha-D-Glc-(1->3)-alpha-D-Glc-(1->3)-alpha-D-Man-(1->2)-alpha-D-Man-(1->2)-alpha-D-Man-(1->3)-[alpha-D-Man-(1->2)-alpha-D-Man-(1->3)-[alpha-D-Man-(1->2)-alpha-D-Man-(1->6)]-alpha-D-Man-(1->6)]-beta-D-Man-(1->4)-beta-D-GlcNAc-(1->4)-alpha-D-GlcNAc-diphospho-di-trans,poly-cis-dolichol + a di-trans,poly-cis-dolichyl beta-D-glucosyl phosphate = a alpha-D-Glc-(1->2)-alpha-D-Glc-(1->3)-alpha-D-Glc-(1->3)-alpha-D-Man-(1->2)-alpha-D-Man-(1->2)-alpha-D-Man-(1->3)-[alpha-D-Man-(1->2)-alpha-D-Man-(1->3)-[alpha-D-Man-(1->2)-alpha-D-Man-(1->6)]-alpha-D-Man-(1->6)]-beta-D-Man-(1->4)-beta-D-GlcNAc-(1->4)-alpha-D-GlcNAc-diphospho-di-trans,poly-cis-dolichol + a di-trans,poly-cis-dolichyl phosphate + H(+)
Participants:
- an alpha-D-Glc-(1->3)-alpha-D-Glc-(1->3)-alpha-D-Man-(1->2)-alpha-D-Man-(1->2)-alpha-D-Man-(1->3)-[alpha-D-Man-(1->2)-alpha-D-Man-(1->3)-[alpha-D-Man-(1->2)-alpha-D-Man-(1->6)]-alpha-D-Man-(1->6)]-beta-D-Man-(1->4)-beta-D-GlcNAc-(1->4)-alpha-D-GlcNAc-diphospho-di-trans,poly-cis-dolichol: POLYMER:19522; formula C102H172N2O72P2(C5H8)n-1, charge (-2)(0)n-1; polymer of CHEBI:132522
- a di-trans,poly-cis-dolichyl beta-D-glucosyl phosphate: POLYMER:19502; formula C26H46O9P(C5H8)n-1, charge (-1)(0)n-1; polymer of CHEBI:57525
- a alpha-D-Glc-(1->2)-alpha-D-Glc-(1->3)-alpha-D-Glc-(1->3)-alpha-D-Man-(1->2)-alpha-D-Man-(1->2)-alpha-D-Man-(1->3)-[alpha-D-Man-(1->2)-alpha-D-Man-(1->3)-[alpha-D-Man-(1->2)-alpha-D-Man-(1->6)]-alpha-D-Man-(1->6)]-beta-D-Man-(1->4)-beta-D-GlcNAc-(1->4)-alpha-D-GlcNAc-diphospho-di-trans,poly-cis-dolichol: POLYMER:19512; formula C108H182N2O77P2(C5H8)n-1, charge (-2)(0)n-1; polymer of CHEBI:132523
- a di-trans,poly-cis-dolichyl phosphate: POLYMER:19498; formula C20H35O4P(C5H8)n-1, charge (-2)(0)n-1; polymer of CHEBI:57683
- H(+) [hydron]: CHEBI:15378; formula H, charge 1; SMILES [H+]
Status: approved, chemically balanced.
Gene Ontology function: GO:0106073 dolichyl pyrophosphate Glc2Man9GlcNAc2 alpha-1,2-glucosyltransferase activity
Cross-references: MetaCyc RXN-5472; KEGG R06264

Enzymes curated in Swiss-Prot (20 proteins, 19 organisms):
- Arabidopsis thaliana (Mouse-ear cress): ALG10, Dol-P-Glc:Glc(2)Man(9)GlcNAc(2)-PP-Dol alpha-1,2-glucosyltransferase (Q8L638; physiological direction left-to-right; experimental; PMID:21707802)
- Homo sapiens (Human): ALG10, Dol-P-Glc:Glc(2)Man(9)GlcNAc(2)-PP-Dol alpha-1,2-glucosyltransferase A (Q5BKT4; physiological direction left-to-right; by similarity); ALG10B, Dol-P-Glc:Glc(2)Man(9)GlcNAc(2)-PP-Dol alpha-1,2-glucosyltransferase B (Q5I7T1; physiological direction left-to-right; experimental; PMID:20950623)
- Saccharomyces cerevisiae (strain ATCC 204508 / S288c) (Baker's yeast): DIE2, Dol-P-Glc:Glc(2)Man(9)GlcNAc(2)-PP-Dol alpha-1,2-glucosyltransferase (P50076; physiological direction left-to-right; experimental; PMID:9597543)
- Aspergillus fumigatus (strain ATCC MYA-4609 / CBS 101355 / FGSC A1100 / Af293) (Neosartorya fumigata): alg10, Dol-P-Glc:Glc(2)Man(9)GlcNAc(2)-PP-Dol alpha-1,2-glucosyltransferase (Q4X162; physiological direction left-to-right; by similarity)
- Aspergillus nidulans (strain FGSC A4 / ATCC 38163 / CBS 112.46 / NRRL 194 / M139) (Emericella nidulans): alg10, Dol-P-Glc:Glc(2)Man(9)GlcNAc(2)-PP-Dol alpha-1,2-glucosyltransferase (Q5B0M8; physiological direction left-to-right; by similarity)
- Candida albicans (strain SC5314 / ATCC MYA-2876) (Yeast): DIE2, Dol-P-Glc:Glc(2)Man(9)GlcNAc(2)-PP-Dol alpha-1,2-glucosyltransferase (Q59YV2; physiological direction left-to-right; by similarity)
- Candida glabrata (strain ATCC 2001 / BCRC 20586 / JCM 3761 / NBRC 0622 / NRRL Y-65 / CBS 138) (Yeast) (Nakaseomyces glabratus): ALG10, Dol-P-Glc:Glc(2)Man(9)GlcNAc(2)-PP-Dol alpha-1,2-glucosyltransferase (Q6FL34; physiological direction left-to-right; by similarity)
- Debaryomyces hansenii (strain ATCC 36239 / CBS 767 / BCRC 21394 / JCM 1990 / NBRC 0083 / IGC 2968) (Yeast) (Torulaspora hansenii): ALG10, Dol-P-Glc:Glc(2)Man(9)GlcNAc(2)-PP-Dol alpha-1,2-glucosyltransferase (Q6BW42; physiological direction left-to-right; by similarity)
- Drosophila melanogaster (Fruit fly): Alg10, Dol-P-Glc:Glc(2)Man(9)GlcNAc(2)-PP-Dol alpha-1,2-glucosyltransferase (Q8T8L8; physiological direction left-to-right; by similarity)
- Eremothecium gossypii (strain ATCC 10895 / CBS 109.51 / FGSC 9923 / NRRL Y-1056) (Yeast) (Ashbya gossypii): ALG10, Dol-P-Glc:Glc(2)Man(9)GlcNAc(2)-PP-Dol alpha-1,2-glucosyltransferase (Q75AQ8; physiological direction left-to-right; by similarity)
- Gibberella zeae (strain ATCC MYA-4620 / CBS 123657 / FGSC 9075 / NRRL 31084 / PH-1) (Wheat head blight fungus) (Fusarium graminearum): ALG10, Dol-P-Glc:Glc(2)Man(9)GlcNAc(2)-PP-Dol alpha-1,2-glucosyltransferase (Q4HZE0; physiological direction left-to-right; by similarity)
- Kluyveromyces lactis (strain ATCC 8585 / CBS 2359 / DSM 70799 / NBRC 1267 / NRRL Y-1140 / WM37) (Yeast) (Candida sphaerica): ALG10, Dol-P-Glc:Glc(2)Man(9)GlcNAc(2)-PP-Dol alpha-1,2-glucosyltransferase (Q6CN27; physiological direction left-to-right; by similarity)
- Mus musculus (Mouse): Alg10b, Dol-P-Glc:Glc(2)Man(9)GlcNAc(2)-PP-Dol alpha-1,2-glucosyltransferase (Q3UGP8; physiological direction left-to-right; by similarity)
- Mycosarcoma maydis (Corn smut fungus) (Ustilago maydis): ALG10, Dol-P-Glc:Glc(2)Man(9)GlcNAc(2)-PP-Dol alpha-1,2-glucosyltransferase (Q4P2W6; physiological direction left-to-right; by similarity)
- Neurospora crassa (strain ATCC 24698 / 74-OR23-1A / CBS 708.71 / DSM 1257 / FGSC 987): alg-10, Dol-P-Glc:Glc(2)Man(9)GlcNAc(2)-PP-Dol alpha-1,2-glucosyltransferase (Q7SA35; physiological direction left-to-right; by similarity)
- Pyricularia oryzae (strain 70-15 / ATCC MYA-4617 / FGSC 8958) (Rice blast fungus) (Magnaporthe oryzae): ALG10, Dol-P-Glc:Glc(2)Man(9)GlcNAc(2)-PP-Dol alpha-1,2-glucosyltransferase (P0C147; physiological direction left-to-right; by similarity)
- Rattus norvegicus (Rat): Alg10b, Dol-P-Glc:Glc(2)Man(9)GlcNAc(2)-PP-Dol alpha-1,2-glucosyltransferase (O88788; physiological direction left-to-right; by similarity)
- Schizosaccharomyces pombe (strain 972 / ATCC 24843) (Fission yeast): alg10, Dol-P-Glc:Glc(2)Man(9)GlcNAc(2)-PP-Dol alpha-1,2-glucosyltransferase (Q10254; physiological direction left-to-right; by similarity)
- Yarrowia lipolytica (strain CLIB 122 / E 150) (Yeast) (Candida lipolytica): ALG10, Dol-P-Glc:Glc(2)Man(9)GlcNAc(2)-PP-Dol alpha-1,2-glucosyltransferase (Q6CEA5; physiological direction left-to-right; by similarity)

Literature: PMID:9597543
